Type: small molecule
Organism: Homo sapiens

Targets:
1. [this small molecule] up-regulates the quantity of GCG. PMID 31693916
2. [this small molecule] up-regulates the quantity of GIP. PMID 31693916
3. [this small molecule] up-regulates Glycolysis (phenotype). PMID 23680095
4. [this small molecule] up-regulates the quantity of alpha-D-glucose 6-phosphate(2-) (small molecule) as its precursor. PMID 16051738

Regulator: α-D-glucose
Identifier: CHEBI:17925